CUEDC1: innate immunity interactions
Curated in InnateDB. Organism: Homo sapiens.

IKBKG interacts with CUEDC1 (physical association). protein array, PMID 20098747
ZNF114 interacts with CUEDC1 (physical association). anti tag coimmunoprecipitation, epithelial cell, embryonic kidney cell line, PMID 26186194